TNFRSF21
Type: protein
Organism: Homo sapiens
Identifier: O75509
Protein name: Tumor necrosis factor receptor superfamily member 21

Curated causal relations that act on it:
- TNF (Tumor necrosis factor) up-regulates TNFRSF21 by binding.
  Evidence (PMID 9714541; Homo sapiens, brain): We report the identification and initial characterization of dr6, a new member of the tnf receptor family possessing a cytoplasmic death domain.